# AraC family transcriptional regulator
KEGG ortholog K05372
Symbol: ybtA

Functional classification:
* KEGG Orthology (KO) > Brite Hierarchies > Protein families: genetic information processing > Transcription factors
* Transcription factors > Prokaryotic type > Helix-turn-helix > AraC family

Cross-references:
* COG: COG2207
